2-(methylaminoethyl)phosphonate oxidase
Rhea reaction RHEA:81243

Enzyme classification: EC 1.5.3.27, 2-(methylaminoethyl)phosphonate oxidase
Equation: 2-(dimethylaminoethyl)phosphonate + O2 + H2O = phosphonoacetaldehyde + dimethylamine + H2O2
Participants:
- 2-(dimethylaminoethyl)phosphonate [2-(dimethylaminoethyl)phosphonate zwitterion]: CHEBI:231836; formula C4H12NO3P, charge 0; SMILES C[NH+](C)CCP(=O)([O-])O
- O2 [dioxygen]: CHEBI:15379; formula O2, charge 0; SMILES O=O
- H2O [water]: CHEBI:15377; formula H2O, charge 0; SMILES O
- phosphonoacetaldehyde [phosphonoacetaldehyde(1−)]: CHEBI:58383; formula C2H4O4P, charge -1; SMILES O=CCP(=O)([O-])O
- dimethylamine [dimethylaminium]: CHEBI:58040; formula C2H8N, charge 1; SMILES C[NH2+]C
- H2O2 [hydrogen peroxide]: CHEBI:16240; formula H2O2, charge 0; SMILES OO
Reaction SMILES (left to right): C[NH+](C)CCP(=O)([O-])O.O=O.[H]O[H]>>[H]C(=O)CP(=O)([O-])O.C[NH2+]C.[H]OO[H]
Status: approved, chemically balanced.
Cross-references: MetaCyc RXN-24533

Enzymes curated in Swiss-Prot (1 proteins, 1 organisms):
- Acinetobacter baumannii: pbfD, 2-(methylaminoethyl)phosphonate oxidase (P0DY72; physiological direction left-to-right; experimental; PMID:37876809)

Literature: PMID:37876809
